YNG2 (SGD:S000001132)
GO-CAM causal activity model. Organism: Saccharomyces cerevisiae S288C.

Annotated activities:
- YNG2 has histone H3K4me3 reader activity [PMID 17142463]
- YNG2 acts in DNA repair [PMID 16135807]
- YNG2 has zinc ion binding [PMID 30358795]
Other statements:
- YNG2 (contributes to histone acetyltransferase activity) [PMID 17274630]
- YNG2 (located in cytosol) [PMID 22932476]
- YNG2 (located in nucleus) [PMID 22932476]
- YNG2 (part of NuA4 histone acetyltransferase complex) [PMID 15485911]
- YNG2 (part of piccolo histone acetyltransferase complex) [PMID 12782659]